SYNGAP1: pathway-derived functional interactions
Reactome functional interaction network. Organism: Homo sapiens.

SYNGAP1 is functionally linked, without direction, to [same complex, shared input] HRAS, KRAS, NRAS.